Ligand: GUCY2C
Organism: Homo sapiens
Protein name: Guanylyl cyclase C

Receptors in cell-cell communication lists:
- GUCA2A (Guanylin): listed by HPMR (via LIANA); most lists have ligand and receptor the other way round